# Dact1 (dishevelled-binding antagonist of beta-catenin 1)

Organism: Mus musculus
Source: PhosphoSitePlus regulatory sites

Modified sites with a known effect (1):
- S704 phosphorylation: GDSESSVsEGDFVGE | domain Dapper | process: signaling pathway regulation | note: Wnt signaling pathway | PMID 31978940

Protein type: Adaptor/scaffold
UniProt: Q8R4A3
